6-aminoindazole
Mus musculus, Comparative Toxicogenomics Database, MeSH C060556

Interactions in context:
- 6-aminoindazole binds to and results in increased activity of AHR protein (PMID 11790108)
